episterol:NADP+ 3-oxidoreductase
KEGG reaction R12400

## Equation
Episterone + NADPH + H+ <=> Episterol + NADP+

## Compounds
NADPH (C00005, C21H30N7O17P3)
NADP+ (C00006, C21H29N7O17P3)
H+ (C00080, H)
Episterol (C15777, C28H46O)
Episterone (C22122, C28H44O)

## Substrate-product pairs
Episterol / Episterone (RC00144)

## Pathways
Steroid biosynthesis (map00100)
Metabolic pathways (map01100)
Biosynthesis of secondary metabolites (map01110)

## Modules
Phytosterol biosynthesis, squalene 2,3-epoxide => campesterol/sitosterol (M00917)

## Enzymes
3beta-hydroxysteroid 3-dehydrogenase (EC 1.1.1.270)
